A KEGG ortholog group

## Pathways
- Cytokine-cytokine receptor interaction (map04060)
- IL-17 signaling pathway (map04657)

## Functional classification
- KEGG Orthology (KO) > Brite Hierarchies > Protein families: signaling and cellular processes > Cytokines and neuropeptides
- Cytokines and neuropeptides > Cytokines > Interleukins

This ortholog is interleukin 17B.
KEGG ortholog K05490
Symbol: IL17B, CX1

## Genes in model organisms
- Homo sapiens (human): IL17B
- Mus musculus (house mouse): Il17b
- Rattus norvegicus (rat): Il17b

## References
- Shi Y et al. A novel cytokine receptor-ligand pair. Identification, molecular characterization, and in vivo immunomodulatory activity. J Biol Chem 275:19167-76 (2000) doi:10.1074/jbc.M910228199
